Automatic matches of the figure's words to Homo sapiens gene names (unchecked): MVD, NEDD8, SUMO1

Caption: Illustration of protein modification by the ubiquitin proteasome system. Ubiquitin is activated, transferred and conjugated to a target protein by the action of E1, E2, and E3 enzymes. This process is balanced by the action of de-conjugating enzymes. Modified proteins can undergo degradation, either via the endosome/multi-vesicular-body (MVB)/lysosome pathway or via the 26S proteasome with and without adaptor proteins. Alternatively, they can undergo functional activation (e.g. IκB kinase (IKK) via ubiquitination of its regulatory subunit NEMO or associates) or translocation (e.g. polyubiquitination of p53). Proteins, modified by ubiquitin or ubiquitin-like modifiers such as NEDD8 or FAT10, are escorted to and recognized by the 26S proteasome by ubiquitin-domain proteins. Besides this recognition and substrate binding, the 19S complex facilitates deubiquitination and unfolding of the target protein by virtue of its ATPase activity as well as opening of the proteolytic tunnel of the 20S proteasome, which is composed of two flanking alpha and two central beta rings. The poly-amino acid-fragments of the target proteins are subsequently degraded further by proteases. Modified from [].
Paper: Dysfunction of the ubiquitin-proteasome system in atherosclerotic cardiovascular disease. Feilong Wang, et al. Am J Cardiovasc Dis. 2015;5(1):83-100. PMC4447079, Figure 2
Pathway figure: Illustration of protein modification by the ubiquitin proteasome system
